mTOR signaling pathway affected by pollen feeding or varroa parasitism
Nutrigenomics in honey bees: digital gene expression analysis of pollen's nutritive effects on healthy and varroa-parasitized bees. Cédric Alaux, et al. BMC Genomics. 2011;12:496-496. PMC3209670, Figure 3

mTOR signaling pathway affected by pollen feeding or varroa parasitism. Genes from the Drosophila mTOR signaling pathway that were differentially transcribed after pollen feeding or varroa parasitism. The pathway was modified from KEGG: Kyoto Encyclopedia of Genes and Genomes http://www.kegg.com/. Grey indicates the presence of genes in the bee genome. Squares and circles indicate genes and enriched functions that were up- and downregulated between two treatments, respectively.

Candidate Homo sapiens genes, from OCR of the figure and alias matching: RICTOR, ELF4, TSC1, RHEB, BRAF
